MNXR193658: reaction in the MetaNetX namespace

Reaction: dTDP-beta-L-rhamnose (MNXM1106112) + beta-D-Qui4NAc-(1->2)-alpha-D-Man-(1->4)-beta-D-Gal-(1->3)-alpha-D-GlcNAc-PP-Und (MNXM1132726) = beta-D-Qui4NAc-(1->2)-[alpha-L-Rha-(1->3)]-alpha-D-Man-(1->4)-beta-D-Gal-(1->3)-alpha-D-GlcNAc-PP-Und (MNXM1132727) + dTDP (MNXM152) + H(+) (MNXM1)
Mass and charge balanced.
Compounds:
- dTDP-beta-L-rhamnose (MNXM1106112; chebi:57510), C16H24N2O15P2, charge -2, SMILES CC1=CN([C@H]2C[C@H](O)[C@@H](COP(=O)([O-])OP(=O)([O-])O[C@H]3O[C@@H](C)[C@H](O)[C@@H](O)[C@H]3O)O2)C(=O)NC1=O
- beta-D-Qui4NAc-(1->2)-alpha-D-Man-(1->4)-beta-D-Gal-(1->3)-alpha-D-GlcNAc-PP-Und (MNXM1132726; metacycM:CPD-24080), C83H136N2O26P2, charge -2, SMILES CC(=O)N[C@H]1[C@@H](OP(=O)([O-])OP(=O)([O-])OC/C=C(/C)CC/C=C(/C)CC/C=C(/C)CC/C=C(/C)CC/C=C(/C)CC/C=C(/C)CC/C=C(/C)CC/C=C(/C)CC/C=C(\C)CC/C=C(\C)CCC=C(C)C)O[C@H](CO)[C@@H](O)[C@@H]1O[C@@H]1O[C@H](CO)[C@H](O[C@H]2O[C@H](CO)[C@@H](O)[C@H](O)[C@@H]2O[C@@H]2O[C@H](C)[C@@H](NC(C)=O)[C@H](O)[C@H]2O)[C@H](O)[C@H]1O
- beta-D-Qui4NAc-(1->2)-[alpha-L-Rha-(1->3)]-alpha-D-Man-(1->4)-beta-D-Gal-(1->3)-alpha-D-GlcNAc-PP-Und (MNXM1132727; metacycM:CPD-24081), C89H146N2O30P2, charge -2, SMILES CC(=O)N[C@H]1[C@@H](OP(=O)([O-])OP(=O)([O-])OC/C=C(/C)CC/C=C(/C)CC/C=C(/C)CC/C=C(/C)CC/C=C(/C)CC/C=C(/C)CC/C=C(/C)CC/C=C(/C)CC/C=C(\C)CC/C=C(\C)CCC=C(C)C)O[C@H](CO)[C@@H](O)[C@@H]1O[C@@H]1O[C@H](CO)[C@H](O[C@H]2O[C@H](CO)[C@@H](O)[C@H](O[C@@H]3O[C@@H](C)[C@H](O)[C@@H](O)[C@H]3O)[C@@H]2O[C@@H]2O[C@H](C)[C@@H](NC(C)=O)[C@H](O)[C@H]2O)[C@H](O)[C@H]1O
- dTDP (MNXM152; chebi:58369), C10H13N2O11P2, charge -3, SMILES CC1=CN([C@H]2C[C@H](O)[C@@H](COP(=O)([O-])OP(=O)([O-])[O-])O2)C(=O)NC1=O
- H(+) (MNXM1; mnx:PROTON), H, charge 1, SMILES [H+]
EC numbers: 2.4.1

The same reaction in each source database:
- MetaCyc RXN-22098: dTDP-beta-L-rhamnose + beta-D-Qui4NAc-(1->2)-alpha-D-Man-(1->4)-beta-D-Gal-(1->3)-alpha-D-GlcNAc-PP-Und => beta-D-Qui4NAc-(1->2)-[alpha-L-Rha-(1->3)]-alpha-D-Man-(1->4)-beta-D-Gal-(1->3)-alpha-D-GlcNAc-PP-Und + dTDP + H+
